Smarca2-Smarcb1-Mecp2 complex
Organism: Mus musculus
Source: CORUM 5.0

Subunits:
Mecp2
Smarca2
Smarcb1